MNXR177901: RXN66-142.c

Reaction: 4-(3-Pyridyl)-3-butenoic acid + H2O = gamma-Hydroxy-3-pyridinebutanoate
Mass and charge balanced.
Compounds:
- 4-(3-Pyridyl)-3-butenoic acid (MNXM10156; chebi:179048), C9H9NO2, charge 0, SMILES O=C(O)C/C=C/C1=CC=CN=C1
- H2O (WATER; mnx:WATER), H2O, charge 0, SMILES [H]O[H]
- gamma-Hydroxy-3-pyridinebutanoate (MNXM6881; chebi:82573), C9H11NO3, charge 0, SMILES O=C(O)CCC(O)C1=CN=CC=C1

The same reaction in each source database:
- ModelSEED rxn26791 (RXN66-142.c): gamma-Hydroxy-3-pyridinebutanoate = H2O + 4-(3-pyridyl)-3-butenoate
